Kulyashov2020 - Genome-Scale Metabolic Model for Geobacillus icigianus (BioModels BIOMD0000001091): Benzoate degradation
Organism: Geobacillus icigianus
7 reactions and 32 genes.
The model assigns no subsystems; reactions are grouped by the KEGG pathway of their KEGG reaction, so a group may be only a fragment of its pathway.

reaction | equation | compartment | EC | gene rule | PMID
(S)-3-Hydroxybutanoyl-CoA:NADP+ oxidoreductase | (S)-3-Hydroxybutyryl-CoA + NADP <-> Acetoacetyl-CoA + H+ + NADPH | cytosol | 1.1.1.157 | (EP10_12560 and KFX32536.1 and KFX31822.1 and EP10_17485 and EP10_13765) or (EP10_12560 and KFX32536.1 and EP10_17485 and KFX31822.1 and EP10_13765) | -
Acetyl-CoA:acetyl-CoA C-acetyltransferase | 2 Acetyl-CoA <-> Acetoacetyl-CoA + CoA | cytosol | 2.3.1.9 | EP10_13755 or (EP10_03775 and EP10_12565 and EP10_18145 and EP10_17490) or (KFX35511.1 and EP10_17490 and KFX31217.1 and EP10_18145 and EP10_12565 and KFX31820.1 and EP10_03775 and KFX31002.1) | -
acetaldehyde:NAD+ oxidoreductase (CoA-acetylating) | Acetaldehyde + CoA + NAD <-> Acetyl-CoA + H+ + NADH | cytosol | 1.2.1.10 | KFX35751.1 | -
rxn11610 | 4-Carboxy-2-hydroxymuconate semialdehyde + H2O <-> 4-Methylene-2-oxoglutarate + Formate + H+ | cytosol | 3.7.1.- | EP10_11175 | -
rxn03873 | 6-Ketoxycyclohex-1-ene-1-carboxyl-CoA + 2 H2O <-> 3-Hydroxypimelyl-CoA + H+ | cytosol | 3.7.1.21, 3.7.1.- | EP10_11175 | -
(S)-3-Hydroxybutanoyl-CoA hydro-lyase | (S)-3-Hydroxybutyryl-CoA <-> Crotonyl-CoA + H2O | cytosol | 4.2.1.17, 4.2.1.-, 4.2.1.55 | EP10_18135 and KFX34218.1 and KFX33335.1 and EP10_09775 and EP10_06060 and KFX31668.1 and EP10_12550 and KFX33662.1 and KFX34694.1 and KFX32533.1 and EP10_14565 and KFX31000.1 and EP10_12545 and KFX32534.1 | -
R03966 | 2-Hydroxymuconate -> 4-Oxalocrotonate | cytosol | 5.3.2.-, 5.3.2.6 | EP10_17765 and KFX31051.1 | -

Genes: EP10_12560, KFX32536.1, KFX31822.1, EP10_17485, EP10_13765, KFX35751.1, EP10_13755, EP10_03775, EP10_12565, EP10_18145, EP10_17490, KFX35511.1, KFX31217.1, KFX31820.1, KFX31002.1, EP10_11175, EP10_18135, KFX34218.1, KFX33335.1, EP10_09775, EP10_06060, KFX31668.1, EP10_12550, KFX33662.1, KFX34694.1, KFX32533.1, EP10_14565, KFX31000.1, EP10_12545, KFX32534.1, EP10_17765, KFX31051.1